C5-Branched dibasic acid metabolism (pae00660)

Organism: Pseudomonas aeruginosa PAO1
Source: PAMDB

Reactions of these enzymes among the pathway's metabolites
1. Succinyl-CoA + Adenosine diphosphate + Phosphate + ADP => Adenosine triphosphate + Coenzyme A + Succinic acid; enzyme: Succinyl-CoA ligase [ADP-forming] subunit alpha (sucD), Succinyl-CoA ligase [ADP-forming] subunit beta (sucC)

Proteins
3-isopropylmalate dehydrogenase (leuB, PA3118); Acetolactate synthase isozyme 3 large subunit (ilvI, PA4696); Acetolactate synthase isozyme 3 small subunit (ilvH, PA4695); Succinyl-CoA ligase [ADP-forming] subunit alpha (sucD, PA1589); Succinyl-CoA ligase [ADP-forming] subunit beta (sucC, PA1588)

Metabolites
(S)-2-Acetolactate; 2-Acetolactate; 2-Isopropyl-3-oxosuccinate; 2-Ketobutyric acid; 3-Isopropylmalate; ADP; Acetic acid; Adenosine triphosphate; Carbon dioxide; Coenzyme A; D-Erythro-3-Methylmalate; Glyoxylic acid; Hydrogen ion; Itaconic acid; Ketoleucine; L-Glutamate; NAD; NADH; Oxoglutaric acid; Phosphate; Propanoyl phosphate; Propionyl-CoA; Pyruvic acid; Succinic acid; Succinyl-CoA; alpha-Ketoglutarate; cis-Aconitic acid